A KEGG ortholog group

Name of this ortholog: thioredoxin domain-containing protein 11
KEGG ortholog K28845
Symbol: TXNDC11

## Genes in model organisms
Homo sapiens (human): TXNDC11
Drosophila melanogaster (fruit fly): CG13671
Rattus norvegicus (rat): Txndc11
